Variant: MYCN amplification
KEGG variant 4613v1, Homo sapiens
Type: 
Gene: MYCN  N-myc proto-oncogene protein isoform 1

Variations
  amplification; ClinVar: 153441 148269; dbVar: nsv995434 nsv817269

Networks
  Transcription (cancer) (nt06240)

Diseases
  Neuroblastoma (H00043)

References
  Ishola TA and Chung DH. Neuroblastoma. Surg Oncol 16:149-56 (2007) PMID:17976976
  Huang M and Weiss WA. Neuroblastoma and MYCN. Cold Spring Harb Perspect Med 3:a014415 (2013) PMID:24086065
